4-nitrobenzaldehyde
Rattus norvegicus, Comparative Toxicogenomics Database, MeSH C029915

Interactions in context:
- [AKR1B8 protein co-treated with NADP] affects the reduction of 4-nitrobenzaldehyde (PMID 18845131)
